Putative deoxyribose-phosphate aldolase (DERA, UniProt Q9Y315)

Organism: Homo sapiens
EC: 4.1.2.4

Function:
Catalyzes a reversible aldol reaction between acetaldehyde and D-glyceraldehyde 3-phosphate to generate 2-deoxy-D-ribose 5-phosphate (By similarity).

Reactions catalysed:
D-Glyceraldehyde 3-phosphate + Acetaldehyde <=> Deoxyribose 5-phosphate